Reaction: 2 thiosulfate (MNXM1094289) + 6-decylubiquinone (MNXM4414) = tetrathionate (MNXM1781) + 6-decylubiquinol (MNXM4413)
Mass and charge balanced.

The same reaction in each source database:
- KEGG: 2 Thiosulfate + Decylubiquinone <=> Tetrathionate + Decylubiquinol
- Rhea: 6-decylubiquinone + 2 thiosulfate = 6-decylubiquinol + tetrathionate
- ModelSEED: 2 H2S2O3 + Decylubiquinone = Tetrathionate + Decylubiquinol

Names: thiosulfate:6-decylubiquinone oxidoreductase; R07177; thiosulfate dehydrogenase (quinone)
EC numbers: 1.8.5.2 (thiosulfate dehydrogenase (quinone))
Source identifiers: KEGG R07177, Rhea 10936, ModelSEED rxn04961
MetaNetX MNXR110871
